Regulon: CopR regulon
Organism: Streptococcus uberis 0140J
Source: RegPrecise 3
Regulator type: Transcription factor
Regulation mode: repressor
Size: 3 genes in 1 operons
Method: comparative genomics reconstruction; positions are relative to the first gene's start codon
Biological process: Copper homeostasis
Effector: Copper ion, (Cu2+)
Regulator family: CopY
Regulator locus tag: SUB1464
Regulog: CopR - Streptococcaceae

Regulated operons:
Operon copR-copA-copZ
  Sites: ATATTTACAATTGTAGATAT at -66 (score 5.9); ATATTTACAAATGTAAACAA at -34 (score 6.1)
  copR (SUB1464): Copper transport transcriptional regulator CopR, CopY family
  copA (SUB1463): Copper-translocating P-type ATPase (EC 3.6.3.4)
  copZ (SUB1462): Copper chaperone
